CDV3: innate immunity interactions
Curated in InnateDB. Organism: Homo sapiens.

CDV3 interacts with ELAVL1 (physical association; CDV3 rna). anti bait coimmunoprecipitation, epithelial cell, cervical cancer cell line, PMID 19322201